Fat1
Organism: Mus musculus

Ligands in cell-cell communication lists:
- Gpha2 (Glycoprotein hormone alpha-2): listed by NicheNet v1; predicted
- Itgb1 (Integrin beta-1): listed by NicheNet v1; predicted
- Tnf (Tumor necrosis factor): listed by NicheNet v1; predicted
- Vegfb (Vascular endothelial growth factor B): listed by NicheNet v1; predicted